TGF-Alpha-IL-1A/Beta-IL-1ra autocrine cascade contributes to TNF-induced hepatocyte proliferation and Adv-infection sensitized apoptosis through the regulation of multiple shared signaling pathways
An Inducible Autocrine Cascade Regulates Rat Hepatocyte Proliferation and Apoptosis Responses to Tumor Necrosis Factor-α. Benjamin D. Cosgrove, et al. Hepatology. ;48(1):276-288. PMC4327877, F8

A TGF-α-IL-1α/β-IL-1ra autocrine cascade contributes to TNF-induced hepatocyte proliferation and Adv-infection sensitized apoptosis through the regulation of multiple shared signaling pathways. TNF activates the Akt, ERK, JNK, IKK-NF-κB, and p38 signaling pathways, both directly downstream of the TNF receptor, and indirectly through this autocrine cascade. Replication-deficient Adv infection can activate Akt, NF-κB, and p38 pathway signaling., TNF induces TGF-α release, which activates Akt, ERK, and JNK signaling over a time scale of 0.25-24 hours. Induced IL-1α/β release is contingent on both TNF and autocrine TGF-α. Autocrine IL-1α/β activates JNK, IKK-NF-κB, and p38 signaling over a time scale of 2-24 hours. Independent of autocrine TGF-α or IL-1α/β, TNF also induces the release of IL-1ra, which antagonizes IL-1α/β ligand activity and accumulates over a time scale of 12–24 hours. These signaling pathways have diverse function in regulating hepatocyte proliferation and apoptosis.,,,

Candidate Homo sapiens genes, from OCR of the figure and alias matching: TGFA, TNF, EGFR
Candidate Mus musculus genes, from OCR of the figure and alias matching: Tgfa, Tnf, Egfr
